Organism: Rubrobacter xylanophilus (strain DSM 9941 / JCM 11954 / NBRC 16129 / PRD-1)

Sub-pathway: D-glyceraldehyde 3-phosphate and glycerone phosphate from D-glucose
Step 2 of 4: Glucose-6-phosphate isomerase, gene pgi (Rxyl_2677), UniProt Q1ASN4, EC 5.3.1.9
  alpha-D-glucose 6-phosphate = beta-D-fructose 6-phosphate [RHEA:11816]
  Location: Cytoplasm
  Evidence for the pathway: by sequence model

Sub-pathway: D-glyceraldehyde 3-phosphate from glycerone phosphate
Step 1 of 1: Triosephosphate isomerase, gene tpiA (Rxyl_2003), UniProt Q1AUH8, EC 5.3.1.1
  D-glyceraldehyde 3-phosphate = dihydroxyacetone phosphate [RHEA:18585]
  Location: Cytoplasm
  Evidence for the pathway: by sequence model

Sub-pathway: pyruvate from D-glyceraldehyde 3-phosphate
Step 2 of 5: Phosphoglycerate kinase, gene pgk (Rxyl_2004), UniProt Q1AUH7, EC 2.7.2.3
  (2R)-3-phosphoglycerate + ATP = (2R)-3-phospho-glyceroyl phosphate + ADP [RHEA:14801]
  Location: Cytoplasm
  Evidence for the pathway: by sequence model
Step 4 of 5: Enolase, gene eno (Rxyl_0912), UniProt Q1AXJ9, EC 4.2.1.11
  (2R)-2-phosphoglycerate = phosphoenolpyruvate + H2O [RHEA:10164]
  Cofactors: Mg(2+)
  Location: Cytoplasm. Secreted. Cell surface
  Evidence for the pathway: by sequence model

Pathway: glycolysis (carbohydrate degradation) in Rubrobacter xylanophilus (strain DSM 9941 / JCM 11954 / NBRC 16129 / PRD-1).
